MNXR200158: ABC-type lipopolysaccharide transporter

Reaction: lipopolysaccharide (Helicobacter pylori) (MNXM1560222) [side 1] + H(+) (MNXM1) [side 2] + ADP (MNXM40333) [side 2] + phosphate (MNXM9) [side 2] = lipopolysaccharide (Helicobacter pylori) (MNXM1560222) [side 2] + ATP (MNXM3) [side 2] + H2O (WATER) [side 2]
Mass and charge balanced. Transport between compartments.
EC numbers: 7.5.2.5 (ABC-type lipopolysaccharide transporter)

The same reaction in each source database:
- MetaCyc RXN-23614: lipopolysaccharide (Helicobacter pylori) [inside] + ATP [inside] + H2O [inside] => lipopolysaccharide (Helicobacter pylori) [outside] + ADP [inside] + phosphate [inside] + H+ [inside]
